Heterologous Erythromycin Production across Strain and Plasmid Construction
Heterologous Erythromycin Production across Strain and Plasmid Construction. Lei Fang, et al. Biotechnol Prog. ;34(1):271-276. PMC5821549, F1

E. coli heterologous erythromycin biosynthesis and plasmid re-design. A) The heterologous erythromycin pathway established in E. coli featuring the DEBS1, 2, and 3 polyketide synthases, Sfp (required for polyketide synthase posttranslational modification), PrpE (a propionyl-CoA synthetase native to E. coli), PCC (a propionyl-CoA carboxylase), EryF (hydroxylase), the desosamine and mycarose deoxysugar pathways, EryK (hydoroxylase), and EryG (methylase). Engineering steps were taken to improve metabolic conversion and genetic stability. B) The left, middle, and right (this study) successive plasmid designs to address stability. PT7: T7 promoter; BiPT7: bi-directional T7 promoter; TT7: T7 terminator sequence; PT5: T5 promoter.
